Reaction: CO2 + 3-[(4R)-4-hydroxycyclohexa-1,5-dien-1-yl]-2-oxopropanoate = H(+) + prephenate
Mass and charge balanced.
Compounds:
- CO2 (MNXM13; chebi:16526), CO2, charge 0, SMILES O=C=O
- 3-[(4R)-4-hydroxycyclohexa-1,5-dien-1-yl]-2-oxopropanoate (MNXM145736; chebi:84354), C9H9O4, charge -1, SMILES O=C([O-])C(=O)CC1=CC[C@@H](O)C=C1
- H(+) (MNXM1; mnx:PROTON), H, charge 1, SMILES [H+]
- prephenate (MNXM737312; chebi:29934), C10H8O6, charge -2, SMILES O=C([O-])C(=O)C[C@]1(C(=O)[O-])C=C[C@@H](O)C=C1

The same reaction in each source database:
- KEGG: Prephenate <=> 3-[(4R)-4-Hydroxycyclohexa-1,5-dien-1-yl]-2-oxopropanoate + CO2
- MetaCyc: H+ + prephenate => 3-[(4R)-4-hydroxycyclohexa-1,5-dien-1-yl]-2-oxopropanoate + CO2
- Rhea: prephenate + H(+) = 3-[(4R)-4-hydroxycyclohexa-1,5-dien-1-yl]-2-oxopropanoate + CO2
- ModelSEED: H+ + Prephenate = CO2 + 3-[(4R)-4-hydroxycyclohexa-1,5-dien-1-yl]-2-oxopropanoate

Names: prephenate carboxy-lyase (3-[(4R)-4-hydroxycyclohexa-1,5-dien-1-yl]-2-oxopropanoate-forming); prephenate decarboxylase
EC numbers: 4.1.1.100 (prephenate decarboxylase)
Source identifiers: KEGG R10934, MetaCyc RXN-16263, Rhea 33499, ModelSEED rxn41907
MetaNetX MNXR114243
